MNXR158809: Steryl-Ester Acylhydrolase

Reaction: Cholesterol-Ester-6,9,12,15,18-Tetraco (MNXM1092248) + H2O (WATER) = (6Z,9Z,12Z,15Z,18Z)-tetracosapentaenoate (MNXM12998) + cholesterol (MNXM726122)
Not balanced or not checked.
Compounds:
- Cholesterol-Ester-6,9,12,15,18-Tetraco (MNXM1092248; biggM:M01472)
- H2O (WATER; mnx:WATER), H2O, charge 0, SMILES [H]O[H]
- (6Z,9Z,12Z,15Z,18Z)-tetracosapentaenoate (MNXM12998; chebi:77228), C24H37O2, charge -1, SMILES CCCCC/C=C\C/C=C\C/C=C\C/C=C\C/C=C\CCCCC(=O)[O-]
- cholesterol (MNXM726122; chebi:16113), C27H46O, charge 0, SMILES CC(C)CCC[C@@H](C)[C@H]1CC[C@H]2[C@@H]3CC=C4C[C@@H](O)CC[C@]4(C)[C@H]3CC[C@]12C

The same reaction in each source database:
- BiGG HMR_3738 (Steryl-Ester Acylhydrolase): H+ + Chsterol c + Tetracosapentaenoic acid, n-6 = H2O H2O + Cholesterol-Ester-6,9,12,15,18-Tetraco
